Reaction: NADP+ + 2-trans,6-trans-Farnesol <-> H+ + NADPH + 2-trans,6-trans-Farnesal (SABIO-RK)